Protein complexes predicted from mass spectrometry experiments, hu.MAP 3.0, confidence level 5 of 6 (1 is the highest)
Organism: Homo sapiens
Each line gives the genes, then the name.

EDDM3A, MCFD2 -> Complex 10192.1
CACNB4, CACNG3, SLC35A1, TBC1D22A, ACBD3 -> Complex 10193.1
PRICKLE4, GORAB, METAP1D, CADPS, MARF1 -> Complex 10194.1
ADGRL2, FADS2, ATP1B1, ATP12A, ATP1B3, MAIP1, NDRG3 -> Complex 10195.1
IFI35, NMI, WFDC2, WDR81 -> Complex 10196.1
DCLK1, DCX, LPL, XDH, NMNAT3, PLIN2 -> Complex 10197.1
SUOX, NKX2-5, SPANXN3, LRRTM3, SELENOH, RHOBTB2, FBXW2, ARIH1 -> Complex 10198.1
SCO2, ARSA, MESD, NT5C1A -> Complex 10199.1
SOWAHB, RHOD, DIAPH1, DIAPH2, C1orf198, DAAM1 -> Complex 10200.1
PRPSAP2, NMT2, ELP1, PRPS2, PRPS1L1, PRPS1, LIPE, PRPSAP1, TRIM7, IVNS1ABP -> Complex 10201.1
P2RY10, TNPO2, BTAF1, IPO8, TTI1, GSDME, RANBP6, CAND2, IPO7, GYPB, SPN, CD40, CD70, PEX19, MTOR, EIF2B2, KNTC1, NUP160, EIF2B5, EIF2B1, INTS3, BRAT1, BTNL9, THADA, BZW1, HEATR3, NOP9, COMTD1, SIGLECL1, MIGA1, CIP2A, GBF1, APH1A, HOOK2, SAAL1, VSIG2, CCDC42, IPO9, XPO6, NUP85, XPO4, XPO5, EIF2B3, INIP, DIAPH3, EIF2B4, IPO11, XPO7, C3orf18, EXOG, TNPO3, BZW2 -> Complex 10202.1
TRIM3, SKA2, KLHL5, TRIM2 -> Complex 10203.1
GOLGA8A, SCGB2A1, GJB5, SCGB1D1, PRR4, HBM, CCDC148, PMEPA1, LACRT -> Complex 10204.1
EYA4, SIX1, ERCC6L, EYA1, SIX2 -> Complex 10205.1
FAM193A, CNTRL, SYCE1, GOLGA1, CCDC88C -> Complex 10206.1
MCRIP1, DDX6, CAPRIN1, LSM12, NUFIP2, ATXN2L, ATXN2, MCRIP2, G3BP2 -> Complex 10207.1
GGT5, MVK, CCDC91, SPACA4, LEF1, ANGPTL3 -> Complex 10208.1
CDH5, KCNJ11, CEP57, GPAM, SCML1 -> Complex 10209.1
HOXC8, MAPK8IP2, TTLL4, PGAM5, MAPK8IP1 -> Complex 10210.1
NR0B2, ERO1B, ERO1A, CPB2, ZNF641, LXN -> Complex 10211.1
NIPSNAP2, ZNF3, PRKCI, PRKCZ, SQSTM1, LLGL1, PTPN21, LLGL2, PARD3, KBTBD7, TEFM, BEGAIN, PARD6G, PARD6B, PARD6A, TMEM160, RGL1, KCNMB2 -> Complex 10212.1
SSBP1, CLEC4C, BRF1, REV1, RCE1 -> Complex 10213.1
TRAT1, GNPNAT1, CIMIP5 -> Complex 10214.1
UNC13B, DIRAS1, RAP1GDS1, RAC1, SLC9A5, ZNF274, DIRAS2 -> Complex 10215.1
MYL9, FLII, LRRFIP1, CCDC174, TCEAL2 -> Complex 10216.1
TIMP1, SCNN1A, CST11 -> Complex 10217.1
BFSP1, CCDC185, ZNF490 -> Complex 10218.1
PAGE1, ELAVL4, AMPD2, DGUOK, DDX49 -> Complex 10219.1
FAM170A, CSNK1A1, CSNK1A1L, ZDBF2, ZNF358 -> Complex 10220.1
LAD1, P0DP24, FLNA, ACTG1, CEP162, KCTD8, HSPB7 -> Complex 10221.1
METAP1D, LRRC56, RANGRF -> Complex 10222.1
LILRA5, PADI6, EBF2 -> Complex 10223.1
PRPH2, AQP2, CPNE9, CPNE5 -> Complex 10224.1
SOWAHB, DIAPH1, DCAF7, DYRK1A, SOWAHA, SOWAHC, C10orf71, LPIN2, HIPK2, C16orf95, FAM53C, DYRK1B -> Complex 10225.1
GAP43, GNAZ, SLC25A41, AIDA, MVB12B -> Complex 10226.1
GYG2, STBD1, PPP1R3D, AMY2A, PYGL, PYGB, GYS1, AGL, GYG1, GYS2, GBE1, PPP1R3F, PPP1R3B, PPP1R3C -> Complex 10227.1
LRPAP1, VLDLR, LRP2, LRP1, LRP8, ZNF224, LRP1B -> Complex 10228.1
CD8A, UBE2A, UBE2B, SLF2, SLF1, RAD18 -> Complex 10229.1
SEC14L2, SPANXN2, SEC14L3 -> Complex 10230.1
NRP1, CHMP4C, AUNIP, BCS1L -> Complex 10231.1
